MNXR154523: Transport of AlaArgCys, Extracellular

Reaction: PMF (MNXM01) [side 1] + Alanyl-Arginyl-Cysteine (MNXM744598) [side 1] = PMF (MNXM01) [side 2] + Alanyl-Arginyl-Cysteine (MNXM744598) [side 2]
Mass and charge balanced. Transport between compartments.

The same reaction in each source database:
- BiGG ALAARGCYSt (Transport of AlaArgCys, Extracellular): H+ [cytosol] + Alanyl-Arginyl-Cysteine [cytosol] = H+ [extracellular] + Alanyl-Arginyl-Cysteine [extracellular]
- VMH ALAARGCYSt: h [extracellular] + Alanyl-Arginyl-Cysteine [extracellular] => h [cytosol] + Alanyl-Arginyl-Cysteine [cytosol]
